Organism: Alkaliphilus metalliredigens (strain QYMF)

Sub-pathway: (R)-pantoate from 3-methyl-2-oxobutanoate
Step 1 of 2: 3-methyl-2-oxobutanoate hydroxymethyltransferase, gene panB (Amet_1189), UniProt A6TMH9, EC 2.1.2.11
  (6R)-5,10-methylene-5,6,7,8-tetrahydrofolate + 3-methyl-2-oxobutanoate + H2O = 2-dehydropantoate + (6S)-5,6,7,8-tetrahydrofolate [RHEA:11824]
  Cofactors: Mg(2+)
  Location: Cytoplasm
  Evidence for the pathway: by sequence model

Pathway: (R)-pantothenate biosynthesis (cofactor biosynthesis) in Alkaliphilus metalliredigens (strain QYMF).
